MDM2 is ubiquitinated and degraded by the SCF(FBXO31) complex following DNA damage, promoting signal transduction by TP53/p53 (Human).
Organism: Homo sapiens
Type: Gene Ontology causal activity model

Activities:
1. protein serine/threonine kinase activity, enabled by ATM [direct assay: PMID 10611322]
   input: MDM2 [PMID 10611322]
   part of: DNA damage response [PMID 10611322]
   provides input for step 3 (FBXO31 ubiquitin-like ligase-substrate adaptor activity) [direct assay: PMID 26124108]

2. protein serine/threonine kinase activity, enabled by ATM [direct assay: PMID 19412162]
   input: FBXO31 [PMID 19412162]
   part of: protein stabilization (part of DNA damage response) [PMID 19412162]
   directly positively regulates (+) step 3 (FBXO31 ubiquitin-like ligase-substrate adaptor activity) [direct assay: PMID 19412162]

3. ubiquitin-like ligase-substrate adaptor activity, enabled by FBXO31 [direct assay: PMID 26124108]
   input: MDM2 [PMID 26124108]
   part of: SCF-dependent proteasomal ubiquitin-dependent protein catabolic process (part of DNA damage response) [PMID 26124108]
   provides input for step 4 (RBX1 ubiquitin protein ligase activity) [curator inference: PMID 26124108]

4. ubiquitin protein ligase activity, enabled by RBX1 [curator inference: PMID 26124108]
   input: MDM2 [PMID 26124108]
   part of: SCF-dependent proteasomal ubiquitin-dependent protein catabolic process (part of DNA damage response) [PMID 26124108]
   directly negatively regulates (-) step 5 (MDM2 ubiquitin protein ligase activity) [curator inference: PMID 26124108]

5. ubiquitin protein ligase activity, enabled by MDM2 [direct assay: PMID 29681526]
   input: TP53 [PMID 29681526]
   part of: proteasome-mediated ubiquitin-dependent protein catabolic process (part of negative regulation of signal transduction by p53 class mediator) [PMID 29681526]
   directly negatively regulates (-) step 6 (TP53 DNA-binding transcription factor activity) [direct assay: PMID 29681526]

6. DNA-binding transcription factor activity, enabled by TP53 [mutant phenotype: PMID 16479015]
   occurs in: chromatin [PMID 24289924]
   part of: DNA damage response, signal transduction by p53 class mediator [PMID 29681526]

Gene products: ATM, FBXO31, MDM2, RBX1, TP53